Estra-1,3,5(10)-triene-3,6beta,17beta-triol triacetate
KEGG compound C15440

[Properties]
- Formula: C24H30O6
- Exact mass: 414.2042
- Mol weight: 414.4914

[Cross-references]
- PubChem: 17396437
- ChEBI: 79939
- NIKKAJI: J131.264B
